Target: LPAR1
Organism: Homo sapiens
Identifier: Q92633
Protein name: Lysophosphatidic acid receptor 1

Regulation collected from pathway and interaction resources:
- LIPH (Lipase member H) acts on LPAR1 [CellTalkDB, EMBRACE, Fantom5, HPMR, Ramilowski2015, connectomeDB2020, iTALK; PMID 10908309, 9716487, 12601009, 16051226]
- LPA (Apolipoprotein(a)) acts on LPAR1 [CellTalkDB; PMID 25849892]
- Signalling regulators without a cited paper, each acts on LPAR1: ADGRE5 [CellPhoneDB]
- Signalling regulators without a cited paper, each inhibits LPAR1: RAB5A [Wang]
- AR (Androgen receptor) regulates transcription of LPAR1 [HTRIdb; PMID 20610535]
- hsa-miR-200c targets the mRNA of LPAR1 [miRTarBase; PMID 23272142]
- hsa-miR-23a-3p targets the mRNA of LPAR1 [miRTarBase; PMID 23711961]
- hsa-miR-892b targets the mRNA of LPAR1 [miRTarBase; PMID 31851778]

Intercellular roles and location: adhesion, cell adhesion, cell surface, cell surface ligand, intracellular, ligand, plasma membrane, receptor, transmembrane